homocitrate synthase
EC 2.3.3.14
Class: Transferases > Acyltransferases > Acyl groups converted into alkyl groups on transfer
Systematic name: acetyl-CoA:2-oxoglutarate C-acetyltransferase (thioester-hydrolysing, carboxymethyl-forming)
Also called: 2-hydroxybutane-1,2,4-tricarboxylate 2-oxoglutarate-lyase (CoA-acetylating); acetyl-coenzyme A:2-ketoglutarate C-acetyl transferase; homocitrate synthetase; HCS

Reaction
* acetyl-CoA + H2O + 2-oxoglutarate = (2R)-2-hydroxybutane-1,2,4-tricarboxylate + CoA

Reactions in KEGG
* Acetyl-CoA + H2O + 2-Oxoglutarate <=> (R)-2-Hydroxybutane-1,2,4-tricarboxylate + CoA (R00271)

Substrates
* acetyl-CoA; H2O; 2-oxoglutarate

Products
* (2R)-2-hydroxybutane-1,2,4-tricarboxylate; CoA

Pathways
* Lysine biosynthesis (map00300)
* Pyruvate metabolism (map00620)
* Metabolic pathways (map01100)
* Biosynthesis of secondary metabolites (map01110)
* Microbial metabolism in diverse environments (map01120)

Comment
* Belongs in the alpha-aminoadipate pathway of lysine synthesis, along with EC 4.2.1.36, homoaconitate hydratase. The enzyme also acts with oxaloacetate as substrate, but more slowly [2,3].

Orthologs
* methanogen homocitrate synthase (aksA, K10977)
* homocitrate synthase (LYS21, LYS20, K01655): budding yeast LYS21, LYS20
* homocitrate synthase NifV (nifV, K02594)

History
* EC 2.3.3.14 created 1972 as EC 4.1.3.21, transferred 2002 to EC 2.3.3.14

References
* Strassman M and Ceci LN. Enzymatic formation of homocitric acid, an intermediate in lysine biosynthesis. Biochem Biophys Res Commun 14:262-7 (1964) PMID:5836514
* Wulandari AP et al. Characterization of bacterial homocitrate synthase involved in lysine biosynthesis. FEBS Lett 522:35-40 (2002) PMID:12095615
* Andi B et al. Kinetic mechanism of histidine-tagged homocitrate synthase from Saccharomyces cerevisiae. Biochemistry 43:11790-5 (2004) PMID:15362863
